GA-Signaling Pathway That Regulates Flowering in Arabidopsis.Activation of a hypothetical transmembrane receptor by GA inhibits repressors of GA signaling
Control of Flowering Time. Aidyn Mouradov, et al. Plant Cell. 2002;14(Suppl):s111-s130. PMC151251, F3

GA-Signaling Pathway That Regulates Flowering in Arabidopsis.Activation of a hypothetical transmembrane receptor by GA inhibits repressors of GA signaling. These repressors are encoded by the RGA, GAI, and RGL genes. The SPY gene also represses GA signaling and genetically acts upstream of RGA and GAI. It may act to promote the activity of GAI/RGA/RGL by GlcNAc modification, in which case GA signaling may inhibit GAI/RGA/RGAL by repressing SPY function. PHOR1 has not been described in Arabidopsis, but has been shown to be involved in GA signaling in potato. Its possible involvement in ubiquitination and protein degradation leads to the tentative proposal that it is involved in the demonstrated degradation of the repressing protein RGA in response to GA. The floral meristem identity gene LFY is upregulated at the transcriptional level by GA. The flowering-time gene SOC1 is also upregulated by GA, whereas FPF1 and GA-MYB were proposed to mediate between GAs and the regulation of flowering time. These three genes may therefore act downstream of GAI/RGA/RGL but upstream of LFY. The data underlying this scheme are described in detail in the text.

Text mining of the figure suggests these Homo sapiens genes: RGL3, CACFD1, UBXN11
